Niederer2006_CardiacMyocyteRelaxation (BioModels MODEL8687196544)

Publication: PMID 16339881

This a model from the article:
A quantitative analysis of cardiac myocyte relaxation: a simulation study.
Niederer SA, Hunter PJ, Smith NP. Biophys J. 2006:90(5):1697-722. 16339881 ,
Abstract:
The determinants of relaxation in cardiac muscle are poorly understood, yet compromised relaxation accompanies various pathologies and impaired pump function. In this study, we develop a model of active contraction to elucidate the relative importance of the [Ca2+]i transient magnitude, the unbinding of Ca2+ from troponin C (TnC), and the length-dependence of tension and Ca2+ sensitivity on relaxation. Using the framework proposed by one of our researchers, we extensively reviewed experimental literature, to quantitatively characterize the binding of Ca2+ to TnC, the kinetics of tropomyosin, the availability of binding sites, and the kinetics of crossbridge binding after perturbations in sarcomere length. Model parameters were determined from multiple experimental results and modalities (skinned and intact preparations) and model results were validated against data from length step, caged Ca2+, isometric twitches, and the half-time to relaxation with increasing sarcomere length experiments. A factorial analysis found that the [Ca2+]i transient and the unbinding of Ca2+ from TnC were the primary determinants of relaxation, with a fivefold greater effect than that of length-dependent maximum tension and twice the effect of tension-dependent binding of Ca2+ to TnC and length-dependent Ca2+ sensitivity. The affects of the [Ca2+]i transient and the unbinding rate of Ca2+ from TnC were tightly coupled with the effect of increasing either factor, depending on the reference [Ca2+]i transient and unbinding rate.
This model was taken from the CellML repository and automatically converted to SBML.
The original model was: Niederer, Hunter, Smith. (2006) - version02
The original CellML model was created by:
Terkildsen, Jonna,
The University of Auckland
Auckland Bioengineering Institute


Rules and equations
- d(TRPN)/dt = J_TRPN
- d(z)/dt = alpha_Tm * (1 - z) - beta_Tm * z
- d(Q_1)/dt = A_1 * dExtensionRatiodt - alpha_1 * Q_1
- d(Q_2)/dt = A_2 * dExtensionRatiodt - alpha_2 * Q_2
- d(Q_3)/dt = A_3 * dExtensionRatiodt - alpha_3 * Q_3
- Ca_b = Ca_TRPN_Max - TRPN
- Ca_i = {1000 * 1.8433e-07 if time < 1; 1000 * (1.055 * (time / 1000)^3 - 0.03507 * (time / 1000)^2 + 0.0003992 * time / 1000 - 1.356e-06) if time >= 10 and time < 15; 1000 * (0.014 * (time / 1000)^3 - 0.002555 * (time / 1000)^2 + 0.0001494 * time / 1000 - 1.428e-06) if time >= 15 and time < 55; 1000 * (1.739e-05 * (time / 1000)^3 - 3.209e-06 * (time / 1000)^2 - 5.689e-06 * time / 1000 + 1.719e-06) if time >= 55 and time < 250; 1000 * (0.0001321 * (time / 1000)^4 - 0.0002197 * (time / 1000)^3 + 0.0001374 * (time / 1000)^2 - 3.895e-05 * time / 1000 + 4.441e-06) if time >= 250 and time < 490; otherwise 1000 * 1.2148e-07}
- K_2 = alpha_r2 * z_p^n_Rel / (z_p^n_Rel + K_z^n_Rel) * (1 - n_Rel * K_z^n_Rel / (z_p^n_Rel + K_z^n_Rel))
- K_1 = alpha_r2 * z_p^(n_Rel - 1) * n_Rel * K_z^n_Rel / (z_p^n_Rel + K_z^n_Rel)^2
- z_max = (alpha_0 / (Ca_TRPN_50 / Ca_TRPN_Max)^n_Hill - K_2) / (alpha_r1 + K_1 + alpha_0 / (Ca_TRPN_50 / Ca_TRPN_Max)^n_Hill)
- Ca_50 = Ca_50ref * (1 + beta_1 * (lambda - 1))
- Ca_TRPN_50 = Ca_50 * Ca_TRPN_Max / (Ca_50 + k_Ref_off / k_on * (1 - (1 + beta_0 * (lambda - 1)) * 0.5 / gamma_trpn))
- alpha_Tm = alpha_0 * (Ca_b / Ca_TRPN_50)^n_Hill
- beta_Tm = alpha_r1 + alpha_r2 * z^(n_Rel - 1) / (z^n_Rel + K_z^n_Rel)
- k_off = {k_Ref_off * (1 - Tension / (gamma_trpn * T_ref)) if 1 - Tension / (gamma_trpn * T_ref) > 0.1; otherwise k_Ref_off * 0.1}
- J_TRPN = (Ca_TRPN_Max - TRPN) * k_off - Ca_i * TRPN * k_on
- ExtensionRatio = {1 if time > 1000; otherwise 1}
- lambda_prev = ExtensionRatio
- dExtensionRatiodt = 0
- lambda = {ExtensionRatio if ExtensionRatio > 0.8 and ExtensionRatio <= 1.15; 1.15 if ExtensionRatio > 1.15; otherwise 0.8}
- overlap = 1 + beta_0 * (lambda - 1)
- T_Base = T_ref * z / z_max
- T_0 = T_Base * overlap
- Q = Q_1 + Q_2 + Q_3
- Tension = {T_0 * (a * Q + 1) / (1 - Q) if Q < 0; otherwise T_0 * (1 + (a + 2) * Q) / (1 + Q)}

Parameters
TRPN = 0.0675931 mM; z = 0.0144179; alpha_0 = 0.008 per ms; alpha_r1 = 0.002 per ms; alpha_r2 = 0.00175 per ms; n_Rel = 3; K_z = 0.15; n_Hill = 3; Ca_50ref = 0.00105 mM; z_p = 0.85; beta_1 = -4; Ca_TRPN_Max = 0.07 mM
k_on = 100 per mM per ms; k_Ref_off = 0.2 per ms; gamma_trpn = 2; beta_0 = 4.9; T_ref = 56.2 N per mm2; a = 0.35; Q_1 = 0; Q_2 = 0; Q_3 = 0; A_1 = -29; A_2 = 138; A_3 = 129
alpha_1 = 0.03 per ms; alpha_2 = 0.13 per ms; alpha_3 = 0.625 per ms